Pathway: glycolysis
Organism: Paraburkholderia phytofirmans (strain DSM 17436 / LMG 22146 / PsJN) (Burkholderia phytofirmans)

Class: Carbohydrate degradation

Sub-pathway: D-glyceraldehyde 3-phosphate and glycerone phosphate from D-glucose
Step 2 of 4: Glucose-6-phosphate isomerase, gene pgi (Bphyt_1914), UniProt B2T411, EC 5.3.1.9
  alpha-D-glucose 6-phosphate = beta-D-fructose 6-phosphate [RHEA:11816]
  Location: Cytoplasm
  Evidence for the pathway: by sequence model

Sub-pathway: pyruvate from D-glyceraldehyde 3-phosphate
Step 3 of 5: 2,3-bisphosphoglycerate-dependent phosphoglycerate mutase, gene gpmA (Bphyt_0534), UniProt B2SX15, EC 5.4.2.11
  (2R)-2-phosphoglycerate = (2R)-3-phosphoglycerate [RHEA:15901]
  Function: Catalyzes the interconversion of 2-phosphoglycerate and 3-phosphoglycerate.
  Evidence for the pathway: by sequence model
Step 4 of 5: Enolase, gene eno (Bphyt_2560), UniProt B2SXU9, EC 4.2.1.11
  (2R)-2-phosphoglycerate = phosphoenolpyruvate + H2O [RHEA:10164]
  Cofactors: Mg(2+)
  Location: Cytoplasm. Secreted. Cell surface
  Function: Catalyzes the reversible conversion of 2-phosphoglycerate (2-PG) into phosphoenolpyruvate (PEP). It is essential for the degradation of carbohydrates via glycolysis.
  Evidence for the pathway: by sequence model
